A KEGG ortholog group

Functional classification
* KEGG Orthology (KO) > Not Included in Pathway or Brite > Poorly characterized > Function unknown

The ortholog described above: uncharacterized protein
KEGG ortholog K07035

Cross-references
* COG: COG3641
